Ndufaf4 (MGI:MGI:1915743)
Organism: Mus musculus
Type: Gene Ontology causal activity model

Annotated activities:
- Ndufaf4 acts causally upstream of or within NADH dehydrogenase complex assembly [PMID 23702311]
- Ndufaf4 has no recorded molecular function [GO_REF:0000015]
Other statements:
- Ndufaf4 (located in mitochondrion) [PMID 18614015]